Rftn1, raftlin lipid raft linker 1 (Mus musculus)
=================================================

Lipid-related gene in the LIPID MAPS Proteome Database (LMP006536). Gene ID 76438. UniProt Q6A0D4.

Synonyms: 2310015N21Rik; AI853526
Alternate names: raftlin; raft-linking protein
Map Location: 17 C 17
Function: May play a pivotal role in the formation and/or maintenance of lipid rafts. May regulate B-cell antigen receptor- mediated signaling.
Similarity: Belongs to the raftlin family. {ECO:0000305}.
Subcellular Location: Cell membrane {ECO:0000250}; Lipid-anchor {ECO:0000250}. Note=Associates with lipid rafts. {ECO:0000250}.
Tissue Specificity: Specifically expressed by lymphocytes. {ECO:0000269 PubMed:12805216}.
GO function: double-stranded RNA binding (ISO)
GO process: B cell receptor signaling pathway (IEA); dsRNA transport (ISO); growth (IEA); interleukin-17 production (IMP); membrane raft assembly (IEA); protein localization to membrane raft (IMP); protein transport into membrane raft (IMP); response to exogenous dsRNA (ISO); T cell antigen processing and presentation (IMP); T cell receptor signaling pathway (IMP); toll-like receptor 3 signaling pathway (ISO)
GO component: cytoplasm (ISO); endosome (ISO); extracellular vesicular exosome (IEA); membrane raft (IEA); plasma membrane (ISO); protein complex (ISO)
Domains: Raftlin family